methylmalonyl-coenzyme A
organism not stated, Comparative Toxicogenomics Database, MeSH C015357

Interactions in context:
- cobamamide promotes the reaction [[MMUT protein results in increased metabolism of methylmalonyl-coenzyme A] which results in increased chemical synthesis of succinyl-coenzyme A] (PMID 16823967)
- MMUT protein results in increased metabolism of methylmalonyl-coenzyme A (PMID 16823967)
- [MMUT protein results in increased metabolism of methylmalonyl-coenzyme A] which results in increased chemical synthesis of succinyl-coenzyme A (PMID 16823967)
